Organism: Aeropyrum pernix (strain ATCC 700893 / DSM 11879 / JCM 9820 / NBRC 100138 / K1)

Sub-pathway: dUMP from dCTP (dUTP route)
Step 1 of 2: dCTP deaminase, gene dcd (APE_0333.1), UniProt Q9YFA8, EC 3.5.4.13
  dCTP + H2O + H(+) = dUTP + NH4(+) [RHEA:22680]
  Evidence for the pathway: by sequence model
Step 2 of 2: Probable deoxyuridine 5'-triphosphate nucleotidohydrolase, gene dut (APE_0069.1), UniProt Q9YG32, EC 3.6.1.23
  dUTP + H2O = dUMP + diphosphate + H(+) [RHEA:10248]
  Evidence for the pathway: by sequence model

Pathway: dUMP biosynthesis (pyrimidine metabolism) in Aeropyrum pernix (strain ATCC 700893 / DSM 11879 / JCM 9820 / NBRC 100138 / K1).
